Organism: Latimeria chalumnae (Coelacanth)

Sub-pathway: D-glyceraldehyde 3-phosphate from glycerone phosphate
Step 1 of 1: Triosephosphate isomerase, UniProt P00941, EC 5.3.1.1, 4.2.3.3
  D-glyceraldehyde 3-phosphate <=> dihydroxyacetone phosphate [RHEA:18585]
  dihydroxyacetone phosphate = methylglyoxal + phosphate [RHEA:17937]
  Location: Cytoplasm
  Function: Triosephosphate isomerase is an extremely efficient metabolic enzyme that catalyzes the interconversion between dihydroxyacetone phosphate (DHAP) and D-glyceraldehyde-3-phosphate (G3P) in glycolysis and gluconeogenesis.
  Function: It is also responsible for the non-negligible production of methylglyoxal a reactive cytotoxic side-product that modifies and can alter proteins, DNA and lipids.
  Evidence for the pathway: by sequence model

Pathway: glycolysis (carbohydrate degradation) in Latimeria chalumnae (Coelacanth).
